A KEGG ortholog group

## Pathways
* Various types of N-glycan biosynthesis (map00513)
* Metabolic pathways (map01100)

## Modules
* N-glycan biosynthesis, high-mannose type (M00074)

## Functional classification
* KEGG Orthology (KO) > Brite Hierarchies > Protein families: metabolism > Glycosyltransferases
* Enzymes > 2. Transferases > 2.4  Glycosyltransferases > 2.4.1  Hexosyltransferases > 2.4.1.232  initiation-specific alpha-1,6-mannosyltransferase
* Glycosyltransferases > Glycan extension > Yeast mannan chain

The ortholog described above: mannan polymerase complexes MNN9 subunit
KEGG ortholog K05529
Symbol: MNN9
EC: 2.4.1.232

## Genes in model organisms
* Saccharomyces cerevisiae (budding yeast): MNN9
* Schizosaccharomyces pombe (fission yeast): mnn9

## Cross-references
* GO: 0000009
* CAZy: GT62

## References
* Yip CL et al. Cloning and analysis of the Saccharomyces cerevisiae MNN9 and MNN1 genes required for complex glycosylation of secreted proteins. Proc Natl Acad Sci U S A 91:2723-7 (1994) PMID:8146181
